SBML model, repository Gen-Hotel/caf-hybrid-model: CAF-model (part 1 of 4)

Created by CaSQ 1.1.4


Species
- YAP1/WWTR1_complex: symbol csa1; levels 0-1; hgnc 16262; GeneID 10413; UniProt P46937 YAP1; hgnc 24042; GeneID 25937; UniProt Q9GZV5 WWTR1
- Arp2/3_complex: symbol csa100; levels 0-1; hgnc ACTR2; hgnc ACTR3; hgnc ARPC2; hgnc ARPC4; hgnc ARPC5; hgnc ARPC3
- SMAD3/SMAD7_complex: symbol csa55; levels 0-1; hgnc 6769; GeneID 4088; UniProt P84022 SMAD3; hgnc 6773; GeneID 4092; UniProt O15105 SMAD7
- IL1R_complex_Cytosol: symbol csa131; levels 0-1; hgnc 5993; GeneID 3554; UniProt P14778 IL1R1; hgnc 5995; GeneID 3556; UniProt Q9NPH3 IL1RAP
- EGFR_complex: symbol csa16; levels 0-1; hgnc 3236; GeneID 1956; UniProt P00533 EGFR; GeneID 2064; GeneID 2065; GeneID 2066; UniProt P04626 ERBB2; UniProt P21860 ERBB3
- TNF/TNFR1_complex: symbol csa41; levels 0-1; hgnc 11892; GeneID 7124; UniProt P01375 TNF; hgnc 11916; GeneID 7132; UniProt P19438 TNFRSF1A
- RELA/p50_complex: symbol csa27; levels 0-1; hgnc 9955; GeneID 5970; UniProt Q04206 RELA; hgnc NFKB1
- RELA/p50/NFKBIA_complex: symbol csa29; levels 0-1; hgnc 9955; GeneID 5970; UniProt Q04206 RELA; GeneID 4792; GeneID 4793; GeneID 4794; UniProt P25963 NFKBIA; UniProt Q15653 NFKBIB
- IkB/RELB/p50_complex: symbol csa23; levels 0-1; hgnc 9956; GeneID 5971; UniProt Q01201 RELB; hgnc NFKB1; GeneID 4792; GeneID 4793; GeneID 4794; UniProt P25963 NFKBIA
- IkBkG/p50_complex: symbol csa25; levels 0-1; hgnc 9956; GeneID 5971; UniProt Q01201 RELB; hgnc 5961; GeneID 8517; UniProt Q9Y6K9 IKBKG
- IKK complex_complex: symbol csa20; levels 0-1; GeneID 4792; GeneID 4793; GeneID 4794; UniProt P25963 NFKBIA; UniProt Q15653 NFKBIB; UniProt O00221 NFKBIE; hgnc 1974; GeneID 1147
- TNF/TNFR2_complex: symbol csa43; levels 0-1; hgnc 11892; GeneID 7124; UniProt P01375 TNF; hgnc 11917; GeneID 7133; UniProt P20333 TNFRSF1B
- PLAU/PLAUR/GP130_complex: symbol csa46; levels 0-1; hgnc 9053; GeneID 5329; UniProt Q03405 PLAUR; hgnc 9052; GeneID 5328; UniProt P00749 PLAU; hgnc 6021; GeneID 3572
- MIF/CD74_complex: symbol csa17; levels 0-1; hgnc 7097; GeneID 4282; UniProt P14174 MIF; hgnc 1697; GeneID 972; UniProt P04233 CD74
- PDGF/PDGFRA_complex: symbol csa14; levels 0-1; GeneID 5154; GeneID 5155; GeneID 56034; UniProt P04085 PDGFA; UniProt P01127 PDGFB; UniProt Q9NRA1 PDGFC
- TGFB/TGFBR1-2_complex: symbol csa13; levels 0-1; hgnc 11773; GeneID 7048; UniProt P37173 TGFBR2; hgnc 11772; GeneID 7046; UniProt P36897 TGFBR1; GeneID 7040; GeneID 7042
- IFNGR_complex: symbol csa44; levels 0-1; hgnc 5438; GeneID 3458; UniProt P01579 IFNG; hgnc 5440; GeneID 3460; UniProt P38484 IFNGR2; hgnc 5439; GeneID 3459
- mTORC1_complex: symbol csa117; levels 0-1; hgnc MTOR; hgnc RPTOR; hgnc MLST8; hgnc DEPTOR; hgnc AKT1S1
- LIF/LIFR/GP130_complex: symbol csa87; levels 0-1; hgnc 6021; GeneID 3572; UniProt P40189 IL6ST; hgnc 6596; GeneID 3976; UniProt P15018 LIF; hgnc 6597; GeneID 3977
- SMAD3/SMAD4_complex: symbol csa12; levels 0-1; hgnc 6769; GeneID 4088; UniProt P84022 SMAD3; hgnc 6770; GeneID 4089; UniProt Q13485 SMAD4
- SMAD2/SMAD7_complex: symbol csa54; levels 0-1; hgnc 6773; GeneID 4092; UniProt O15105 SMAD7; hgnc 6768; GeneID 4087; UniProt Q15796 SMAD2
- Myosin_Phosphatase_complex: symbol csa84; levels 0-1; hgnc 7618; GeneID 4659; UniProt O14974 PPP1R12A; GeneID 5499; GeneID 5500; GeneID 5501; UniProt P62136 PPP1CA; UniProt P62140 PPP1CB
- OSM/IL6R_complex: symbol csa127; levels 0-1; hgnc 6019; GeneID 3570; UniProt P08887 IL6R; hgnc 6021; GeneID 3572; UniProt P40189 IL6ST
- ITGA11/ITGB1_complex_Cytosol: symbol csa68; levels 0-1; hgnc 6153; GeneID 3688; UniProt P05556 ITGB1; hgnc 6136; GeneID 22801; UniProt Q9UKX5 ITGA11
- ITGA2/ITGB1_complex_Cytosol_active: symbol csa61; levels 0-1; hgnc 6137; GeneID 3673; UniProt P17301 ITGA2; hgnc 6153; GeneID 3688; UniProt P05556 ITGB1
- ITGAV/ITGB5_complex_Cytosol_active: symbol csa66; levels 0-1; hgnc 6150; GeneID 3685; UniProt P06756 ITGAV; hgnc 6160; GeneID 3693; UniProt P18084 ITGB5
- ITGAV/ITGB6_complex_Cytosol: symbol csa67; levels 0-1; hgnc 6161; GeneID 3694; UniProt P18564 ITGB6; hgnc 6150; GeneID 3685; UniProt P06756 ITGAV
- ITGAV/ITGB5_complex_Cytosol: symbol csa64; levels 0-1; hgnc 6150; GeneID 3685; UniProt P06756 ITGAV; hgnc 6160; GeneID 3693; UniProt P18084 ITGB5
- ITGAV/ITGB3_complex_Cytosol_active: symbol csa65; levels 0-1; hgnc 6156; GeneID 3690; UniProt P05106 ITGB3; hgnc 6150; GeneID 3685; UniProt P06756 ITGAV
- ITGA1/ITGB1_complex_Cytosol_active: symbol csa62; levels 0-1; hgnc 6134; GeneID 3672; UniProt P56199 ITGA1; hgnc 6153; GeneID 3688; UniProt P05556 ITGB1
- ITGA1/ITGB1_complex_Cytosol: symbol csa2; levels 0-1; hgnc 6134; GeneID 3672; UniProt P56199 ITGA1; hgnc 6153; GeneID 3688; UniProt P05556 ITGB1
- ITGB1/ITGA5_complex_Cytosol_active: symbol csa74; levels 0-1; hgnc 6153; GeneID 3688; UniProt P05556 ITGB1; hgnc 6141; GeneID 3678; UniProt P08648 ITGA5
- ITGB1/ITGA5_complex_Cytosol: symbol csa70; levels 0-1; hgnc 6153; GeneID 3688; UniProt P05556 ITGB1; hgnc 6141; GeneID 3678; UniProt P08648 ITGA5
- ITGAV/ITGB6_complex_Cytosol_active: symbol csa77; levels 0-1; hgnc 6161; GeneID 3694; UniProt P18564 ITGB6; hgnc 6150; GeneID 3685; UniProt P06756 ITGAV
- Large_Latent_Complex_complex_extracellular: symbol csa78; levels 0-1; fixed; GeneID 4052; GeneID 4053; GeneID 4054; GeneID 8425; UniProt Q14766 LTBP1; UniProt Q14767 LTBP2; UniProt Q9NS15 LTBP3; UniProt Q8N2S1 LTBP4
- MYOSIN_II_complex_Cytosol_active: symbol csa81; levels 0-1; GeneID 10398; GeneID 10627; GeneID 103910; UniProt P24844 MYL9; UniProt P19105 MYL12A; UniProt O14950 MYL12B; GeneID 4627; GeneID 4628
- MYOSIN_II_complex_Cytosol: symbol csa80; levels 0-1; GeneID 4637; GeneID 140465; UniProt P60660 MYL6; UniProt P14649 MYL6B; GeneID 10398; GeneID 10627; GeneID 103910; UniProt P24844 MYL9
- EP300/STAT1_complex: symbol csa56; levels 0-1; hgnc 11362; GeneID 6772; UniProt P42224 STAT1; hgnc 3373; GeneID 2033; UniProt Q09472 EP300
- EP300/CREBBP_complex: symbol csa57; levels 0-1; hgnc 2348; GeneID 1387; UniProt Q92793 CREBBP; hgnc 3373; GeneID 2033; UniProt Q09472 EP300
- LIFR/GP130_complex: symbol csa86; levels 0-1; hgnc 6597; GeneID 3977; UniProt P42702 LIFR; hgnc 6021; GeneID 3572; UniProt P40189 IL6ST
- SMAD2/SMAD4_complex: symbol csa11; levels 0-1; hgnc 6768; GeneID 4087; UniProt Q15796 SMAD2; hgnc 6770; GeneID 4089; UniProt Q13485 SMAD4
- PLAUR/GP130_complex: symbol csa88; levels 0-1; hgnc 6021; GeneID 3572; UniProt P40189 IL6ST; hgnc 9053; GeneID 5329; UniProt Q03405 PLAUR
- CXCL12/CXCR4_complex: symbol csa109; levels 0-1; hgnc CXCR4; hgnc 10672; GeneID 6387; UniProt P48061 CXCL12
- CDC42_complex: symbol csa82; levels 0-1; hgnc 1736; GeneID 998; UniProt P60953 CDC42
- RAS_complex: symbol csa98; levels 0-1; GeneID 4893; GeneID 3845; GeneID 3265; UniProt P01111 NRAS; UniProt P01116 KRAS; UniProt P01112 HRAS
- HGF/MET_complex: symbol csa96; levels 0-1; hgnc 4893; GeneID 3082; UniProt P14210 HGF; hgnc 7029; GeneID 4233; UniProt P08581 MET
- RAC1_2_complex: symbol csa91; levels 0-1; GeneID 5879; GeneID 5880; UniProt P63000 RAC1; UniProt P15153 RAC2
- RHOA_complex: symbol csa72; levels 0-1; hgnc 667; GeneID 387; UniProt P61586 RHOA
- IGF2/IGF2R_complex: symbol csa102; levels 0-1; hgnc IGF2R; hgnc 5466; GeneID 3481; UniProt P01344 IGF2
- SMO/PTCH_complex: symbol csa105; levels 0-1; hgnc SMO
- Large_Latent_Complex_complex_Secreted compartment: symbol csa108; levels 0-1; GeneID 4052; GeneID 4053; GeneID 4054; GeneID 8425; UniProt Q14766 LTBP1; UniProt Q14767 LTBP2; UniProt Q9NS15 LTBP3; UniProt Q8N2S1 LTBP4
- PGE2/PTGER2_complex: symbol csa40; levels 0-1; hgnc 9594; GeneID 5732; UniProt P43116 PTGER2
- GAST/CCKBR_complex: symbol csa110; levels 0-1; hgnc GAST
- PKC/DAG_complex: symbol csa111; levels 0-1
- IQGAP1/TGFBR2_complex: symbol csa112; levels 0-1; hgnc IQGAP1; hgnc 11773; GeneID 7048; UniProt P37173 TGFBR2
- NADPH oxidase_4_complex: symbol csa115; levels 0-1; hgnc POLDIP2; hgnc NOX4; hgnc CYBA; CHEBI:30413
- PIP3/PDKP1_complex: symbol csa48; levels 0-1; hgnc 8809; GeneID 5163; UniProt Q15118 PDK1
- ITGA2/ITGB1_complex_Cytosol: symbol csa60; levels 0-1; hgnc 6137; GeneID 3673; UniProt P17301 ITGA2; hgnc 6153; GeneID 3688; UniProt P05556 ITGB1
- Microtubule_complex: symbol csa121; levels 0-1; GeneID 7846; GeneID 10376; GeneID 84790; GeneID 7278; GeneID 113457; GeneID 112714; GeneID 7277; GeneID 51807
- FGFR/FGF2_complex: symbol csa122; levels 0-1; hgnc 3688; GeneID 2260; UniProt P11362 FGFR1
- FGFR/FGF1_complex: symbol csa123; levels 0-1; hgnc 3688; GeneID 2260; UniProt P11362 FGFR1
- FGFR/FGF3_complex: symbol csa124; levels 0-1; hgnc 3688; GeneID 2260; UniProt P11362 FGFR1
- FGFR/FGF4_complex: symbol csa125; levels 0-1; hgnc 3688; GeneID 2260; UniProt P11362 FGFR1
- ITGA11/ITGB1_complex_Cytosol_active: symbol csa69; levels 0-1; hgnc 6153; GeneID 3688; UniProt P05556 ITGB1; hgnc 6136; GeneID 22801; UniProt Q9UKX5 ITGA11
- ITGAV/ITGB3_complex_Cytosol: symbol csa63; levels 0-1; hgnc 6150; GeneID 3685; UniProt P06756 ITGAV; hgnc 6156; GeneID 3690; UniProt P05106 ITGB3
- IL6/IL6R_complex: symbol csa37; levels 0-1; hgnc 6019; GeneID 3570; UniProt P08887 IL6R; hgnc 6021; GeneID 3572; UniProt P40189 IL6ST; hgnc 6018; GeneID 3569
- IL6R_complex: symbol csa35; levels 0-1; hgnc 6019; GeneID 3570; UniProt P08887 IL6R; hgnc 6021; GeneID 3572; UniProt P40189 IL6ST
- IL1R_complex_Cytosol: symbol csa132; levels 0-1; hgnc 5993; GeneID 3554; UniProt P14778 IL1R1; hgnc 5995; GeneID 3556; UniProt Q9NPH3 IL1RAP
- LUBAC_complex: symbol csa133; levels 0-1; hgnc 16031; GeneID 55072; UniProt Q96EP0 RNF31; hgnc 25321; GeneID 81858; UniProt Q9H0F6 SHARPIN; hgnc 15864; GeneID 10616
- MAP3K7/TAB_complex: symbol csa134; levels 0-1
- RYR2/TRDN/ASPH_complex: symbol csa136; levels 0-1; fixed
- RYR2/TRDN/ASPH/HRC/CASQ2_complex: symbol csa137; levels 0-1
- PLCG1/IP3R_complex: symbol csa138; levels 0-1
- Markers_of_fibroblast_activation_phenotype: symbol sa1; levels 0-1
- ACTA1: symbol sa2; levels 0-1; hgnc 130; GeneID 59; UniProt P62736 ACTA2
- TNC: symbol sa3; levels 0-1; hgnc 5318; GeneID 3371; UniProt P24821 TNC
- FAP: symbol sa7; levels 0-1; hgnc 3590; GeneID 2191; UniProt Q12884 FAP
- TGFB3_extracellular: symbol sa10; levels 0-1; GeneID 7040; GeneID 7042; GeneID 7043; UniProt P01137 TGFB1; UniProt P61812 TGFB2; UniProt P10600 TGFB3
- EGF_extracellular: symbol sa13; levels 0-1; fixed; hgnc 3229; GeneID 1950; UniProt P01133 EGF
- PDGF_extracellular: symbol sa14; levels 0-1; fixed; GeneID 5154; GeneID 5155; GeneID 56034; UniProt P04085 PDGFA; UniProt P01127 PDGFB; UniProt Q9NRA1 PDGFC
- FGF2_extracellular: symbol sa15; levels 0-1; fixed; hgnc 3676; GeneID 2247; UniProt P09038 FGF2
- Growth_factors_production_phenotype: symbol sa19; levels 0-1
- Tumor_growth_phenotype: symbol sa20; levels 0-1
- EGF_Cytosol: symbol sa24; levels 0-1; hgnc 3229; GeneID 1950; UniProt P01133 EGF
- Immune_system_modulation_phenotype: symbol sa27; levels 0-1
- Cytokine_production_phenotype: symbol sa28; levels 0-1
- ECM_regulation_phenotype: symbol sa32; levels 0-1
- FN_Cytosol: symbol sa33; levels 0-1; hgnc 3778; GeneID 2335; UniProt P02751 FN1
- MMPs: symbol sa34; levels 0-1; GeneID 4312; GeneID 4313; GeneID 4314; GeneID 4316; GeneID 4317; GeneID 4318; GeneID 4319; GeneID 4320
- Reactive_stroma_phenotype: symbol sa35; levels 0-1
- Tumor_invasion_phenotype: symbol sa36; levels 0-1
- LOX: symbol sa43; levels 0-1; hgnc 6664; GeneID 4015; UniProt P28300 LOX
- SHH: symbol sa45; levels 0-1; fixed; hgnc 10848; GeneID 6469; UniProt Q15465 SHH
- IHH: symbol sa46; levels 0-1; fixed; hgnc 5956; GeneID 3549; UniProt Q14623 IHH
- GLI1: symbol sa47; levels 0-1; hgnc 4317; GeneID 2735; UniProt P08151 GLI1
- SERPINE1_rna: symbol sa52; levels 0-1; hgnc SERPINE1
- Fibrosis_phenotype: symbol sa54; levels 0-1
- PLG: symbol sa59; levels 0-1; fixed; hgnc 9071; GeneID 5340; UniProt P00747 PLG
- Plasmin: symbol sa60; levels 0-1; hgnc 9071; GeneID 5340; UniProt P00747 PLG
- Matrix_degradation_phenotype: symbol sa61; levels 0-1
- Angiogenesis_phenotype: symbol sa62; levels 0-1
- IL6_Cytosol: symbol sa63; levels 0-1; hgnc 6018; GeneID 3569; UniProt P05231 IL6
- Collagens_Cytosol: symbol sa67; levels 0-1; GeneID 1277; GeneID 1278; GeneID 1280; GeneID 1281; GeneID 1282; GeneID 1284; GeneID 1285; GeneID 1286
- Fibroblast_markers_phenotype: symbol sa70; levels 0-1
- S100A4: symbol sa71; levels 0-1; hgnc 10494; GeneID 6275; UniProt P26447 S100A4
- Formation_of_basement_membrane_phenotype: symbol sa75; levels 0-1
- L_LACt2r: symbol sa82; levels 0-1; hgnc 10925; GeneID 9122; UniProt O15374 SLC16A4
- M_lac_L_e_simple_molecule: symbol sa85; levels 0-1
- M_lac_L_c_simple_molecule: symbol sa87; levels 0-1
- L_LACt2r_rna: symbol sa90; levels 0-1; hgnc SLC16A4
- SIRT3: symbol sa92; levels 0-1; hgnc 14931; GeneID 23410; UniProt Q9NTG7 SIRT3
- ROS_production_phenotype: symbol sa93; levels 0-1
- HIF1A: symbol sa94; levels 0-1; hgnc 4910; GeneID 3091; UniProt Q16665 HIF1A
- HIF1A_rna: symbol sa95; levels 0-1; hgnc HIF1A
- GLCt1r: symbol sa98; levels 0-1; hgnc 11005; GeneID 6513; UniProt P11166 SLC2A1
- M_glc_D_e_simple_molecule: symbol sa99; levels 0-1; fixed
- M_glc_D_c_simple_molecule: symbol sa100; levels 0-1
- LPA_simple_molecule: symbol sa102; levels 0-1; fixed
- ACTA1_rna: symbol sa103; levels 0-1; hgnc ACTA2
- CNN1: symbol sa105; levels 0-1; hgnc 2155; GeneID 1264; UniProt P51911 CNN1
- CNN1_rna: symbol sa106; levels 0-1; hgnc 2155; GeneID 1264; UniProt P51911 CNN1
- FN_rna: symbol sa108; levels 0-1
- EDN1: symbol sa110; levels 0-1; hgnc 3176; GeneID 1906; UniProt P05305 EDN1
- MYL12A: symbol sa111; levels 0-1; hgnc 16701; GeneID 10627; UniProt P19105 MYL12A
- TAGLN2: symbol sa112; levels 0-1; hgnc 11554; GeneID 8407; UniProt P37802 TAGLN2
- ACTG2: symbol sa113; levels 0-1; hgnc 145; GeneID 72; UniProt P63267 ACTG2
- ACTG2_rna: symbol sa115; levels 0-1; hgnc ACTG2
- MYL12A_rna: symbol sa116; levels 0-1; hgnc 16701; GeneID 10627; UniProt P19105 MYL12A
- EDN1_rna: symbol sa118; levels 0-1; hgnc 3176; GeneID 1906; UniProt P05305 EDN1
- TAGLN2_rna: symbol sa120; levels 0-1; hgnc TAGLN2
- FAP_rna: symbol sa124; levels 0-1; hgnc FAP
- PTGS2: symbol sa128; levels 0-1; hgnc 9605; GeneID 5743; UniProt P35354 PTGS2
- PGE2_simple_molecule_Secreted compartment: symbol sa131; levels 0-1
- PPBP: symbol sa151; levels 0-1; hgnc 9240; GeneID 5473; UniProt P02775 PPBP
- CTGF_Cytosol: symbol sa152; levels 0-1; hgnc 2500; GeneID 1490; UniProt P29279 CCN2
- CXCL8: symbol sa154; levels 0-1; hgnc 6025; GeneID 3576; UniProt P10145 CXCL8
- CCL11: symbol sa155; levels 0-1; hgnc 10619; GeneID 6364; UniProt P78556 CCL20
- CCL11_rna: symbol sa158; levels 0-1; hgnc CCL20
- CXCL8_rna: symbol sa160; levels 0-1; hgnc CXCL8
- IL6_rna: symbol sa162; levels 0-1; hgnc IL6
- PTGS2_rna: symbol sa163; levels 0-1; hgnc PTGS2
- LGALS1: symbol sa167; levels 0-1; fixed; hgnc 6561; GeneID 3956; UniProt P09382 LGALS1
- CCL2_rna: symbol sa169; levels 0-1; hgnc CCL2
- Collagens_rna: symbol sa171; levels 0-1; GeneID 1277; GeneID 1278; GeneID 1280; GeneID 1281; GeneID 1282; GeneID 1284; GeneID 1285; GeneID 1286
- CXCL1_rna: symbol sa174; levels 0-1; hgnc CXCL1
- CXCL1: symbol sa175; levels 0-1; hgnc 4602; GeneID 2919; UniProt P09341 CXCL1
- CCL47: symbol sa176; levels 0-1; hgnc 10627; GeneID 6348; UniProt P10147 CCL3
- CCL8_rna: symbol sa177; levels 0-1; hgnc CCL5
- CC47_gene: symbol sa179; levels 0-1; fixed; hgnc CCL3
- CCL47_rna: symbol sa180; levels 0-1; hgnc CCL3
- CXCL2: symbol sa181; levels 0-1; hgnc 4603; GeneID 2920; UniProt P19875 CXCL2
- CXCL2_rna: symbol sa182; levels 0-1; hgnc CXCL2
- SPP1: symbol sa186; levels 0-1; hgnc 11255; GeneID 6696; UniProt P10451 SPP1
- SMAD2_phosphorylated: symbol sa244; levels 0-1; hgnc 6768; GeneID 4087; UniProt Q15796 SMAD2
- SMAD4: symbol sa245; levels 0-1; hgnc 6770; GeneID 4089; UniProt Q13485 SMAD4
- SMAD2: symbol sa248; levels 0-1; hgnc 6768; GeneID 4087; UniProt Q15796 SMAD2
- SMAD3: symbol sa252; levels 0-1; hgnc 6769; GeneID 4088; UniProt P84022 SMAD3
- TGFB3_rna: symbol sa254; levels 0-1
- TGFBR2_rna: symbol sa256; levels 0-1
- TGFBR2: symbol sa258; levels 0-1; hgnc 11773; GeneID 7048; UniProt P37173 TGFBR2
- SMAD7: symbol sa268; levels 0-1; hgnc 6773; GeneID 4092; UniProt O15105 SMAD7; hgnc SMAD7
- SMAD3_phosphorylated: symbol sa246; levels 0-1; hgnc 6769; GeneID 4088; UniProt P84022 SMAD3
- TIMP1_rna: symbol sa271; levels 0-1; hgnc TIMP1
- TIMP1: symbol sa272; levels 0-1; hgnc 11820; GeneID 7076; UniProt P01033 TIMP1
- EGFR: symbol sa275; levels 0-1; hgnc 3236; GeneID 1956; UniProt P00533 EGFR
- PDGFRA: symbol sa280; levels 0-1
- MIF: symbol sa284; levels 0-1; fixed; hgnc 7097; GeneID 4282; UniProt P14174 MIF
- IkB_phosphorylated: symbol sa300; levels 0-1; GeneID 4792; GeneID 4793; GeneID 4794; UniProt P25963 NFKBIA; UniProt Q15653 NFKBIB; UniProt O00221 NFKBIE
- NFkB_Cytosol: symbol sa301; levels 0-1; hgnc 6548; GeneID 23641; UniProt O95751 LDOC1
- NFkB_Cytosol_active: symbol sa302; levels 0-1; hgnc 6548; GeneID 23641; UniProt O95751 LDOC1
- IRAK1_phosphorylated: symbol sa347; levels 0-1; hgnc 6112; GeneID 3654; UniProt P51617 IRAK1
- TRAF6: symbol sa350; levels 0-1; hgnc 12036; GeneID 7189; UniProt Q9Y4K3 TRAF6
- PTGER2: symbol sa386; levels 0-1; fixed; hgnc 9594; GeneID 5732; UniProt P43116 PTGER2; hgnc PTGER2
- PGE2_simple_molecule_extracellular: symbol sa387; levels 0-1; fixed
- TNF: symbol sa390; levels 0-1; fixed; hgnc 11892; GeneID 7124; UniProt P01375 TNF
- LDH_L: symbol sa422; levels 0-1; hgnc 6535; GeneID 3939; UniProt P00338 LDHA
- PLAU: symbol sa424; levels 0-1; hgnc 9052; GeneID 5328; UniProt P00749 PLAU
- PIP2_simple_molecule: symbol sa434; levels 0-1
- PIP3_simple_molecule: symbol sa435; levels 0-1
- ARHGEF7: symbol sa445; levels 0-1; GeneID 5295; GeneID 5296; UniProt P27986 PIK3R1; UniProt O00459 PIK3R2
- p110: symbol sa446; levels 0-1; GeneID 5290; GeneID 79980; GeneID 5291; GeneID 5293; GeneID 5294; UniProt P42336 PIK3CA; UniProt Q9H410 DSN1; UniProt P42338 PIK3CB
- Migration_into_the_tumor_phenotype: symbol sa447; levels 0-1
- p38_phosphorylated: symbol sa463; levels 0-1; GeneID 5600; GeneID 79980; GeneID 6300; GeneID 5603; GeneID 1432; UniProt Q15759 MAPK11; UniProt Q9H410 DSN1; UniProt P53778 MAPK12
- STAT3_phosphorylated: symbol sa464; levels 0-1; hgnc 11364; GeneID 6774; UniProt P40763 STAT3
- WNT7: symbol sa468; levels 0-1; fixed; hgnc WNT7
- CAV3: symbol sa469; levels 0-1; hgnc 1527; GeneID 857; UniProt Q03135 CAV1
- AKT1S1_phosphorylated: symbol sa437; levels 0-1; GeneID 207; GeneID 208; GeneID 10000; UniProt P31749 AKT1; UniProt P31751 AKT2; UniProt Q9Y243 AKT3
- CCDC88A_phosphorylated: symbol sa472; levels 0-1; hgnc CCDC88A
- S100A4_rna: symbol sa476; levels 0-1; hgnc S100A4
- MIR21_antisense_rna: symbol sa479; levels 0-1; hgnc MIR21
- TNC_rna: symbol sa488; levels 0-1; hgnc TNC
- CXCL12_rna: symbol sa491; levels 0-1; hgnc CXCL12
- BMP4_rna: symbol sa493; levels 0-1; hgnc BMP4
- BMP4: symbol sa494; levels 0-1; hgnc 1071; GeneID 652; UniProt P12644 BMP4
- IL6R_rna: symbol sa500; levels 0-1; hgnc IL6R
- gp130_rna: symbol sa501; levels 0-1; hgnc IL6ST
- CXCL5: symbol sa502; levels 0-1; hgnc 10642; GeneID 6374; UniProt P42830 CXCL5
- PPBP_rna: symbol sa504; levels 0-1; hgnc PPBP
- CXCL5_rna: symbol sa506; levels 0-1; hgnc CXCL5
- gp130: symbol sa508; levels 0-1; hgnc 6021; GeneID 3572; UniProt P40189 IL6ST
- IL6R: symbol sa509; levels 0-1; hgnc 6019; GeneID 3570; UniProt P08887 IL6R
- SMURF1: symbol sa513; levels 0-1; hgnc 16807; GeneID 57154; UniProt Q9HCE7 SMURF1
- SMURF2: symbol sa514; levels 0-1; hgnc 16807; GeneID 57154; UniProt Q9HCE7 SMURF1
- EP300: symbol sa516; levels 0-1; hgnc 3373; GeneID 2033; UniProt Q09472 EP300
- EP300_rna: symbol sa518; levels 0-1; hgnc EP300
- EGR1: symbol sa519; levels 0-1; hgnc 3238; GeneID 1958; UniProt P18146 EGR1
- ERK1/2_phosphorylated: symbol sa529; levels 0-1; GeneID 5595; GeneID 79980; GeneID 5594; UniProt P27361 MAPK3; UniProt Q9H410 DSN1; UniProt P28482 MAPK1
- Fibroblast_proliferation_phenotype: symbol sa530; levels 0-1
- IL1A: symbol sa534; levels 0-1; fixed; hgnc 5991; GeneID 3552; UniProt P01583 IL1A
- IL1B_rna: symbol sa536; levels 0-1; hgnc IL1B
- TSLP_rna: symbol sa555; levels 0-1; hgnc TSLP
- MMP2: symbol sa562; levels 0-1; hgnc 7166; GeneID 4313; UniProt P08253 MMP2
- MMP14: symbol sa563; levels 0-1; hgnc 7160; GeneID 4323; UniProt P50281 MMP14
- MMP14_rna: symbol sa565; levels 0-1; hgnc MMP14
- Collagens_extracellular: symbol sa568; levels 0-1; fixed; GeneID 1277; GeneID 1278; GeneID 1280; GeneID 1281; GeneID 1282; GeneID 1284; GeneID 1285; GeneID 1286
- ILK_Cytosol: symbol sa572; levels 0-1; hgnc 6040; GeneID 3611; UniProt Q13418 ILK; hgnc ILK
- ILK_Cytosol_active: symbol sa573; levels 0-1; hgnc 6040; GeneID 3611; UniProt Q13418 ILK
- TGFBR2_ubiquitinated: symbol sa578; levels 0-1; hgnc 11773; GeneID 7048; UniProt P37173 TGFBR2
- SP1: symbol sa586; levels 0-1; hgnc 11255; GeneID 6696; UniProt P10451 SPP1
- ITGB5: symbol sa587; levels 0-1; hgnc 6160; GeneID 3693; UniProt P18084 ITGB5
- ITGAV: symbol sa588; levels 0-1; fixed; hgnc 6150; GeneID 3685; UniProt P06756 ITGAV
- ITGB5_rna: symbol sa590; levels 0-1; hgnc ITGB5
- ETS1: symbol sa592; levels 0-1; hgnc 3488; GeneID 2113; UniProt P14921 ETS1
- FN_extracellular: symbol sa595; levels 0-1; fixed; hgnc 3778; GeneID 2335; UniProt P02751 FN1
- PTK2_phosphorylated_phosphorylated: symbol sa596; levels 0-1; hgnc 9611; GeneID 5747; UniProt Q05397 PTK2
- PTK2_phosphorylated: symbol sa597; levels 0-1; hgnc 9611; GeneID 5747; UniProt Q05397 PTK2
- SRC_phosphorylated: symbol sa599; levels 0-1; hgnc 11283; GeneID 6714; UniProt P12931 SRC
- ITGB5_ubiquitinated: symbol sa609; levels 0-1; hgnc 6160; GeneID 3693; UniProt P18084 ITGB5
- ITGB1: symbol sa611; levels 0-1; hgnc 6153; GeneID 3688; UniProt P05556 ITGB1
- ITGB1_rna: symbol sa613; levels 0-1; hgnc ITGB1
- ITGA11: symbol sa620; levels 0-1; hgnc 6136; GeneID 22801; UniProt Q9UKX5 ITGA11
- ITGA11_rna: symbol sa621; levels 0-1; hgnc ITGA11
- MMP13_rna: symbol sa626; levels 0-1; hgnc MMP13
- MMP13: symbol sa627; levels 0-1; hgnc 7159; GeneID 4322; UniProt P45452 MMP13
- ROCK: symbol sa635; levels 0-1; GeneID 6093; GeneID 9475; UniProt Q13464 ROCK1; UniProt O75116 ROCK2
- VTN: symbol sa648; levels 0-1; fixed; hgnc 12724; GeneID 7448; UniProt P04004 VTN
- LTBP: symbol sa655; levels 0-1; GeneID 4052; GeneID 4053; GeneID 4054; GeneID 8425; UniProt Q14766 LTBP1; UniProt Q14767 LTBP2; UniProt Q9NS15 LTBP3; UniProt Q8N2S1 LTBP4
- LAP: symbol sa656; levels 0-1; hgnc 11776; GeneID 7050; UniProt Q15583 TGIF1
- TGFB3_Cytosol: symbol sa660; levels 0-1; GeneID 7040; GeneID 7042; GeneID 7043; UniProt P01137 TGFB1; UniProt P61812 TGFB2; UniProt P10600 TGFB3
- IGF2_rna: symbol sa664; levels 0-1; hgnc IGF2
- LOX_rna: symbol sa669; levels 0-1; hgnc LOX
- MYLK_phosphorylated: symbol sa678; levels 0-1; GeneID 4638; GeneID 85366; UniProt Q15746 MYLK; UniProt Q9H1R3 MYLK2
- Actomyosin_contractility_phenotype: symbol sa692; levels 0-1
- OSM: symbol sa694; levels 0-1; fixed; hgnc 8506; GeneID 5008; UniProt P13725 OSM
- MRCK: symbol sa699; levels 0-1; GeneID 8476; GeneID 9578; UniProt Q5VT25 CDC42BPA; UniProt Q9Y5S2 CDC42BPB
- LIF_rna: symbol sa708; levels 0-1; hgnc LIF
- LIF_extracellular: symbol sa712; levels 0-1; fixed; hgnc 6596; GeneID 3976; UniProt P15018 LIF
- IFNG: symbol sa412; levels 0-1; fixed; hgnc 5438; GeneID 3458; UniProt P01579 IFNG
- STAT3: symbol sa693; levels 0-1; hgnc 11364; GeneID 6774; UniProt P40763 STAT3
- IL11_rna: symbol sa723; levels 0-1; hgnc IL11
- JAK2_phosphorylated: symbol sa725; levels 0-1; hgnc 6192; GeneID 3717; UniProt O60674 JAK2
- proPLAU_extracellular: symbol sa728; levels 0-1; fixed; hgnc 9052; GeneID 5328; UniProt P00749 PLAU
- VEGFA_Cytosol: symbol sa729; levels 0-1; hgnc 12680; GeneID 7422; UniProt P15692 VEGFA
- VEGFA_rna: symbol sa731; levels 0-1; hgnc VEGFA
- MIR205_antisense_rna: symbol sa732; levels 0-1; fixed; hgnc MIR205